Organism: Mus musculus
Source: PhosphoSitePlus regulatory sites

Modified sites with a known effect (2):
- K83 succinylation: FNNVEAGkYTVGLGQ | domain HMG_CoA_synt_N | function: enzymatic activity, inhibited | note: K83E or K310E mutants lose enzymatic activity | PMID 24315375
- K310 succinylation: PFCKMVQkSLARLMF | domain HMG_CoA_synt_C | function: enzymatic activity, inhibited | note: K83E or K310E mutants lose enzymatic activity | PMID 24315375

Protein: Hmgcs2 (3-hydroxy-3-methylglutaryl-Coenzyme A synthase 2)
Protein type: Amino Acid Metabolism - valine, leucine and isoleucine degradation; Carbohydrate Metabolism - butanoate; EC 2.3.3.10; Lipid Metabolism - synthesis and degradation of ketone bodies; Mitochondrial; Secondary Metabolites Metabolism - terpenoid backbone biosynthesis; Transferase
UniProt: P54869
